Reaction: ATP + D-Mannosamine <-> ADP + D-Mannosamine 6-phosphate (SABIO-RK)

Trypanosoma cruzi: hexokinase (EC 2.7.1.1).
  - D-Mannosamine + ATP => ADP + D-Mannosamine 6-phosphate; rate law Michaelis-Menten; pH 7.4, 37 °C; concentration(ATP) 0.005 M, Km(D-Mannosamine) 0.0002 M